Caption: Schematic of the biologically induced snowball initiation scenarios. The right side represents the sulfate reduction plus pyrite formation pathway, which increases alkalinity and therefore reduces pCO2; the left side represents the iron reduction path, which leads to the deposition of siderite and reduction in the size of the DIC pool, and therefore, again, to the reduction of pCO2. Note the shoaling of the (dashed blue) interface between the anoxic and oxic ocean depth ranges, in response to the enhanced export production, potentially leading to a reduction of both oxygenic production and aerobic remineralization. These scenarios are demonstrated using a single box model described in the text.
Paper: Biologically induced initiation of Neoproterozoic snowball-Earth events. Eli Tziperman, et al. Proc Natl Acad Sci U S A. 2011 Sep 13;108(37):15091-15096. PMC3174660, F2
Pathway figure: Schematic of the biologically induced snowball initiation scenarios
